N-(2-(3H-indol-3-yl)ethyl)-9-isopropyl-2-(5-methyl-3-pyridyl)purin-6-amine
Mus musculus, Comparative Toxicogenomics Database, MeSH C560625

N-(2-(3H-indol-3-yl)ethyl)-9-isopropyl-2-(5-methyl-3-pyridyl)purin-6-amine results in decreased expression of mRNA:
- Cxcl5, Cyp1a1 (PMID 28973351)

Interactions in context:
- N-(2-(3H-indol-3-yl)ethyl)-9-isopropyl-2-(5-methyl-3-pyridyl)purin-6-amine binds to and results in decreased activity of AHR protein (PMID 25716673)
- N-(2-(3H-indol-3-yl)ethyl)-9-isopropyl-2-(5-methyl-3-pyridyl)purin-6-amine inhibits the reaction [Tetrachlorodibenzodioxin results in increased expression of AHR mRNA] (PMID 21493753)
- N-(2-(3H-indol-3-yl)ethyl)-9-isopropyl-2-(5-methyl-3-pyridyl)purin-6-amine inhibits the reaction [IL1B protein results in increased expression of CXCL5 mRNA] (PMID 28973351)
- N-(2-(3H-indol-3-yl)ethyl)-9-isopropyl-2-(5-methyl-3-pyridyl)purin-6-amine inhibits the reaction [Tetrachlorodibenzodioxin results in increased expression of CXCL5 mRNA] (PMID 28973351)
- N-(2-(3H-indol-3-yl)ethyl)-9-isopropyl-2-(5-methyl-3-pyridyl)purin-6-amine inhibits the reaction [Dexlansoprazole results in increased expression of CYP1A1 mRNA] (PMID 39832710)
- N-(2-(3H-indol-3-yl)ethyl)-9-isopropyl-2-(5-methyl-3-pyridyl)purin-6-amine inhibits the reaction [Dexlansoprazole results in increased expression of CYP1A1 protein] (PMID 39832710)
- N-(2-(3H-indol-3-yl)ethyl)-9-isopropyl-2-(5-methyl-3-pyridyl)purin-6-amine inhibits the reaction [Tetrachlorodibenzodioxin results in increased expression of CYP1A1 mRNA] (PMID 27226639, 28973351)
- N-(2-(3H-indol-3-yl)ethyl)-9-isopropyl-2-(5-methyl-3-pyridyl)purin-6-amine inhibits the reaction [Tetrachlorodibenzodioxin inhibits the reaction [Thapsigargin results in increased expression of FGF21 mRNA]] (PMID 27226639)

Effects on cell and tissue processes:
- N-(2-(3H-indol-3-yl)ethyl)-9-isopropyl-2-(5-methyl-3-pyridyl)purin-6-amine results in increased negative regulation of T-helper 17 cell differentiation, in Spleen, T-Lymphocytes, Helper-Inducer (PMID 25716673)
